Possible Homo sapiens genes, matched automatically to the figure's text: RARA, FOXP3, TLR2, TLR6, GALT

Caption: Overview of the effects of VitA in gut-associated lymphoid tissue. (A) Insufficient VitA can cause Treg imbalance with excess Th1 and insufficient Th2 function. (B) On the other hand, when there are elevated levels of VitA, enhanced development of Th2 cells via RXR pathway promotion occurs. (C) When there are normal physiological levels, homeostatic functions of VitA are present in tissue. The pre- or proforms of VitA found in food are absorbed by intestinal epithelial cells and esterified with fatty acids forming less toxic derivatives, which are further transported to liver for storage. Dietary retinol is also directly converted to the biologically active ATRA, the major VitA metabolite, by gut-associated lymphoid tissue DCs. This process is enhanced by TLR2/6-mediated effects of probiotics to induce Raldh2, which is important in conversion of VitA derivatives (VitAd) to ATRA. ATRA can convert naive FoxP3−CD4+ T cells into unique, tissue-specific FoxP3+ Tregs. TGF-β exerts synergistic effect on this process. Histone acetylation at the FoxP3 gene promoter is induced upon binding of ATRA to the nuclear retinoic acid receptor α (RARα), which as a consequence, leads to the prolonged expression of FoxP3 protein in CD4+ T cells and stability of Tregs. The resulting Tregs can efficiently suppress effector T cells and show an additional upregulation of the mucosal tissue-homing receptors CCR9 and integrin β7. GALT, gut-associated lymphoid tissue; RARE, retinoic acid response element.
Paper: Influence of Dietary Components on Regulatory T Cells. Shohreh Issazadeh-Navikas, et al. Mol Med. 2012;18(1):95-110. PMC3276397, Figure 1
Pathway figure: Effects of VitA in gut-associated lymphoid tissue
